Secondary genotoxicity
Key event 2006, AOP-Wiki

Level of organisation: Cellular
Component: process DNA damage response, detection of DNA damage (GO:0042769), object site of DNA damage (GO:0090734), action increased
Upstream events: Increase, Cytotoxicity (epithelial cells); Increase, Reactive oxygen species
Downstream events: Increased, DNA damage and mutation

Part of:
- Interaction with lung resident cell membrane components leads to lung cancer (AOP 451, as key event)